EC 1.5.1.3: dihydrofolate reductase (BRENDA) (part 6 of 34)
Reaction: 5,6,7,8-tetrahydrofolate + NADP+ = 7,8-dihydrofolate + NADPH + H+

Cofactors (continued):
- NADPH; further papers [Wilquet 1998, Chitnumsub 2004, Schnell 2004, Maglia 2003, Zolli-Juran 2003, Xu 2003, Giladi 2003, Sekiguchi 2005, Kim 2005, Navarro-Peran 2005, Affleck 2006, Redecke 2007, Ohmae 2005, Iwakura 2006, Cody 2005b, Cody 2008a, Krahn 2007, Ohmae 2008, Navarro-Martinez 2007, Aboge 2008, Gangjee 2008c, Oefner 2009, Groff 2009, Bourne 2009, Cody 2009b]
- NADPH; further papers [Gangjee 2009a, Liu 2009, Adane 2009, Adane 2008, Banjanac 2009, Gangjee 2008d, Beierlein 2008, Gangjee 2009b, Kumar 2010, Sanchez-del-Campo 2009, Heaslet 2009, Lee 2010, Marques 2010, Gangjee 2010, Batruch 2010, Vanichtanankul 2011, Yokota 2010, Kamath 2010, Czekster 2011, Liu 2013, Horiuchi 2010, Paulsen 2013, Evans 2010, Stojkovic 2012, Beierlein 2010]
- NADPH; further papers [Wang 2012, Oyeyemi 2010, Cody 2015, Serrao 2017, Cody 2013, Lamb 2014, Bourne 2014, Osorio 2013, Srinivasan 2015b, Hughes 2015, Gibson 2016, Lim 2014, Liu 2014, Wang 2016, Loveridge 2009, Labine 2020, Kimuda 2019, Tassone 2021]
- NADPH (A-side specific); Tequatrovirus T4 [Erickson 1973]
- NADPH (NADPH 16fold more active than NADH); Cricetulus sp. [Nakamura 1972]
- NADPH (NADPH binds in an extended form making several hydrophobic and hydrogen bond interactions with the protein residues. The hydrophobic pocket consists of residues V9, A11, L25, I62 and T134 interacting with the pyrrolo[2,3-d]pyrimidine scaffold whereas T40 and F36 interact with the phenyl ring of inhibitor 2-amino-4-oxo-4,7-dihydro-pyrrolo[2,3-d]pyrimidine-methyl-phenyl-L-glutamic acid); Cryptosporidium hominis [Kumar 2014]
- NADPH (NADPH oxidized 5.1-times more rapidly than NADH); Escherichia coli [Poe 1972]
- NADPH (binding structure analysis, residues interacting with the substrate NADPH include the conserved residues A10, I17, R81, T83, S103, and G153 and the nonconserved residue A154); Toxoplasma gondii [Sharma 2013]
- NADPH (binding structure and comformation of wild-type and mutant enzyme); Staphylococcus aureus [Frey 2009]
- NADPH (binding strutcure and conformation, the adenine moiety adopts an off-plane tilt of nearly 90° and this orientation is stabilized by hydrogen bonds to functionally conserved Arg residues, hydrid transfer and structural role in catalytic mechanism, overview); Bacillus anthracis [Bennett 2009]
- NADPH (cofactor-enzyme interaction study from x-ray structure, structural and topological comparison with dehydrogenases); Gallus gallus, Escherichia coli, Lacticaseibacillus casei [Kraut 1987]
- NADPH (effects of 1,3,5-triazine-2,4-diamine derivatives on the cofactor NADPH binding, overview); Escherichia coli [Srinivasan 2015a]
- NADPH (induces significant structural formation to the enzyme); Haloarcula japonica [Miyashita 2015]
- NADPH (interaction study); Bacteria, vertebrata [Freisheim 1984]
- NADPH (isozymes I and II); Lacticaseibacillus casei [Gundersen 1972]
- NADPH (specific); Saccharomyces cerevisiae, Drosophila melanogaster, Heliothis virescens [Nagelschmidt 1972, Walker 2000]
- NADPH (the equilibrium dissociation constant KD for NADPH is 25nM); Brugia malayi [Perez-Abraham 2016]
- NADPH (the presence of NADPH greatly enhances binding of trimethoprim to DHFR); Staphylococcus aureus [Heaslet 2009]
- NADPH (wild-type and mutant enzymes); Escherichia coli [Shaw 1999]
- NADPH transient entry of the reduced nicotinamide moiety into the active site pocket causes a steric clash with the pterin ring of the product tetrahydrofolate, facilitating release of the pterin ring from the active site. Transient binding of the ribose moiety causes helix C to shift, thereby opening the pABG cleft and further assisting product release; Escherichia coli [Oyen 2017]

Metals and ions:
- CaCl2; Lactobacillus leichmannii [Rao 2000]
- Cs+ (activation of mutant type enzyme at 0.2 mM, decrease of wild type enzyme activity above 0.1 mM); Enterococcus faecium [Nixon 1968]
- K+ (activation of mutant type enzyme activity at 0.2 mM, decrease of wild type enzyme activity above 0.1 mM); Enterococcus faecium [Nixon 1968]
- K+ (stimulation); Plasmodium berghei, Cricetulus sp., Homo sapiens, Rattus norvegicus [Ferone 1970, Haenggi 1974, Jarabak 1971, Gauldie 1973, Johnson 1982, Delcamp 1983]
- KCl (dihydrofolate reductase hvDHFR1 and hvDHFR2 unfold at KCl concentrations below 0.5 M. Above 1 M, the KCl dependence of the dihydrofolate reductase activities can be attributed to the effect of salt on substrate affinity); Haloferax volcanii [Wright 2002]
- KCl (maximal activity at 0.5 M); Homo sapiens [White 2004]
- KCl (steady increase in activity from 0 to 1 M KCl); Mycobacterium tuberculosis [White 2004]
- KCl (the optimal ionic strength for both enzymes requires 100 mM KCl, with DHFR displaying 2.5fold activation and TS 4.5fold activation); Trypanosoma brucei [Gibson 2016]
- Li+ (activation of mutant type enzyme at 0.2 mM, decrease of wild type enzyme activity above 0.1 mM); Enterococcus faecium [Nixon 1968]
- Na+ (activates); Lacticaseibacillus casei [Dann 1976]
- Na+ (activation of mutant type enzyme 0.2 mM, decrease of wild type enzyme activity above 0.1 mM); Enterococcus faecium [Nixon 1968]
- NaCl (enzyme activity increases eightfold by the addition of 500 mM NaCl at pH 6.0, fourfold by 250 mM at pH 8.0, and becomes independent of salt concentration at pH 10.0); Haloarcula japonica [Miyashita 2017]
- organic mercurials; Lacticaseibacillus casei, Mammalia [Freisheim 1984]
- organic mercurials (animal enzyme: activated, bacterial enzyme: unaffected or inhibited); Bos taurus, Gallus gallus, Homo sapiens, Mus musculus, Sus scrofa [Freisheim 1984]
- organic mercurials (cultured mammalian cells: activation); Homo sapiens [Gauldie 1973]
- organic mercurials (no activation); Lacticaseibacillus casei, Glycine max [Gundersen 1972, Ratnam 1987]
- Rb+ (activation of mutant type enzyme at 0.2 mM, decrease of wild type enzyme activity above 0.1 mM); Enterococcus faecium [Nixon 1968]

Activators (+):
- no activation by NaCl, Na2SO4, MgCl2, Li2SO4, CaCl2, MgSO4; Rattus norvegicus [Johnson 1982]
- CaCl2; Lactobacillus leichmannii [Rao 2000]
- Cl-; Homo sapiens, Pneumocystis carinii [Kraut 1987, Jarabak 1971, Delves 1993]
- Cl- (a few bacterial and vertebrate enzymes are activated at concentrations of 0.3-0.5 M); Bacteria, vertebrata [Kraut 1987]
- dithiothreitol; Heliothis virescens [Walker 2000]
- guanidinium hydrochloride (recombinant enzyme, 2.5fold activation at 0.5 M); Cricetulus griseus [Fan 1997]
- KBr; Lactobacillus leichmannii [Rao 2000]
- KCl; Homo sapiens, Rattus norvegicus [Gauldie 1973, Delcamp 1983, Delves 1993]
- KCl (0.1 M); Lactobacillus leichmannii [Rao 2000]
- KCl (2.5-3fold increase in activity at 0.1 M); Trypanosoma brucei [Gamarro 1995]
- KCl (3 to 5fold increase in activity); Rattus norvegicus [Johnson 1982]
- KCl (3.5fold activiation at 0.5 M); Sus scrofa [Smith 1979b]
- KCl (hDHFR-2, activation is maximal at 0.5 M); Haloferax volcanii [Ortenberg 2000]
- KCl (recombinant enzyme, 1.4fold activation at 40-200 mM); Thermotoga maritima [Wilquet 1998]
- KCl (recombinant enzyme, concentration 0.1 M); Pneumocystis carinii [Delves 1993]
- KI; Lactobacillus leichmannii [Rao 2000]
- MgCl2; Lactobacillus leichmannii [Rao 2000]
- NaCl (2.5-3fold increase in activity at 0.1 M); Trypanosoma brucei [Gamarro 1995]
- NaCl (recombinant enzyme, 1.4fold activation at 40-200 mM); Thermotoga maritima [Wilquet 1998]
- NaCl (up to 20% increase in activity up to 0.2 M, activity declines above and falls to zero at 0.8 M); Geobacillus stearothermophilus [Kim 2005]
- NH4+ (activation of mutant type enzyme at 0.2 mM, decrease of wild type enzyme activity above 0.1 mM); Enterococcus faecium [Nixon 1968]
- p-chloromercuribenzoate; Heliothis virescens [Walker 2000]
- p-chloromercuribenzoate (activates in presence of NADPH); Homo sapiens [Delcamp 1983]
- p-hydroxymercuribenzoate; Homo sapiens [Gauldie 1973, Delcamp 1983]
- Thiourea; Homo sapiens [Delcamp 1983]
- Urea; Homo sapiens, Lacticaseibacillus casei [Kraut 1987, Jarabak 1971, Gauldie 1973, Delcamp 1983]
- Urea (activates at 1 M); Cricetulus sp. [Haenggi 1974]
- Urea (activates at 2 M about 1.5fold); Lactobacillus leichmannii [Rao 2000]
- Urea (increase in Km and kcat values for 7,8-dihydrofolate and NADPH); Gallus gallus [Kraut 1987]
- Urea (recombinant enzyme, 4fold activation at 3 M); Cricetulus griseus [Fan 1997]
- Urea (recombinant enzyme, 7 M); Thermotoga maritima [Wilquet 1998]
- Urea (slight activation); Lacticaseibacillus casei, Rattus norvegicus [Gundersen 1972, Johnson 1982]
- Urea (stimulates 1.5fold at 0.75-1.5 M); Trypanosoma brucei [Gamarro 1995]

References:
[Kraut 1987] Kraut, J.; Matthews, D.A. Dihydrofolate reductase (1987), Biol. Macromol. and Assem. (Junak, F. , McPherson, eds. ), 3, 1-71.
[Freisheim 1984] Freisheim, J.H.; Matthews, D.A. The comparative biochemistry of dihydrofolate reductase (1984), Folate Antagonists Ther. Agents (Sirotnak, F. M. , ed. ), 1, 69-131.
[Gundersen 1972] Gundersen, L.E.; Dunlap, R.B.; Harding, N.G.L.; Freisheim, J.H.; Otting, F.; Huennekens, F.M. Dihydrofolate reductase from amethopterin-resistant Lactobacillus casei (1972), Biochemistry, 11, 1018-1023.
[Poe 1972] Poe, M.; Greenfield, N.J.; Hirshfield, J.M.; Williams, M.N.; Hoogsteen, K. Dihydrofolate reductase. Purification and characterization of the enzyme from an amethopterin-resistant mutant of Escherichia coli (1972), Biochemistry, 11, 1023-1030.
[Nixon 1968] Nixon, P.F.; Blakley, R.J. Dihydrofolate reductase of Streptococcus faecium. II. Purification and some properties of two dihydrofolate reductases from the amethopterin-resistant mutant Streptococcus faecium var. durans strain A (1968), J. Biol. Chem., 243, 4722-4731.
[Erickson 1973] Erickson, J.S.; Mathews, C.K. Dihydrofolate reductases of Escherichia coli and bacteriophage Tr. A spectrofluorometric study (1973), Biochemistry, 12, 372-380.
[Dann 1976] Dann, J.G.; Ostler, G.; Bjur, R.A.; King, R.W.; Scudder, P.; Turner, P.C.; Roberts, G.C.K.; Burgen, A.S.V.; Harding, N.G.L. Large-scale purification and characterization of dihydrofolate reductase from a methotrexate-resistant strain of Lactobacillus casei (1976), Biochem. J., 157, 559-571.
[Ratnam 1987] Ratnam, S.; Delcamp, T.J.; Hynes, J.B.; Freisheim, J.H. Purification and characterization of dihydrofolate reductase from soybean seedlings (1987), Arch. Biochem. Biophys., 255, 279-289.
[Ferone 1970] Ferone, R. Dihydrofolate reductase from pyrimethamine-resistant Plasmodium berghei (1970), J. Biol. Chem., 245, 850-854.
[Nagelschmidt 1972] Nagelschmidt, M.; Jaenicke, L. Dihydrofolate reductase from bakers yeast. Purification and properties (1972), Hoppe-Seyler's Z. Physiol. Chem., 353, 773-781.
[Haenggi 1974] Haenggi, U.J.; Littlefield, J.W. Isolation and characterization of the multiple forms of dihydrofolate reductase from methotrexate-resistant hamster cells (1974), J. Biol. Chem., 249, 1390-1397.
[Jarabak 1971] Jarabak, J.; Bachur, N.R. A soluble dihydrofolate reductase from human placenta: purification and properties (1971), Arch. Biochem. Biophys., 142, 417-425.
[Gauldie 1973] Gauldie, J.; Marshall, L.; Hillcoat, B.L. Purification and properties of dihydrofolate reductase from cultured mammalian cells (1973), Biochem. J., 133, 349-356.
[Nakamura 1972] Nakamura, H.; Littlefield, J.W. Purification, properties, and synthesis of dihydrofolate reductase from wild type and methotrexate-resistant hamster cells (1972), J. Biol. Chem., 247, 179-187.
[Smith 1979b] Smith, S.L.; Patrick, P.; Stone, D.; Phillips, A.W.; Burchall, J.J. Porcine liver dihydrofolate reductase. Purification, properties, and amino acid sequence (1979), J. Biol. Chem., 254, 11475-11484.
[Johnson 1982] Johnson, S.J.; Gupta, S.V.; Stevenson, K.J.; Freisheim, J.H. Purification and characterization of dihydrofolate reductase from Walker 256 carcinosarcoma (1982), Can. J. Biochem., 60, 1132-1142.
[Delcamp 1983] Delcamp, T.J.; Susten, S.S.; Blankenship, D.T.; Freisheim, J.H. Purification and characterization of dihydrofolate reductase from methotrexate-resistant human lymphoblastoid cells (1983), Biochemistry, 22, 633-639.
[Fan 1997] Fan, Y.X.; Wang, B.; Jing, G.Z. Soluble expression in Escherichia coli, one-step purification, and characterization of Chinese hamster dihydrofolate reductase (1997), Protein Expr. Purif., 9, 246-252.
[Delves 1993] Delves, C.J.; Ballantine, S.P.; Tansik, R.L.; Baccanari, D.P.; Stammers, D.K. Refolding of recombinant Pneumocystis carinii dihydrofolate reductase and characterization of the enzyme (1993), Protein Expr. Purif., 4, 16-23.
[Rao 2000] Rao, K.N. Purification and characterization of dihydrofolate reductase from Lactobacillus leichmannii (2000), Indian J. Biochem. Biophys., 37, 121-129.
[Ortenberg 2000] Ortenberg, R.; Rozenblatt-Rosen, O.; Mevarech, M. The extremely halophilic archaeon Haloferax volcanii has two very different dihydrofolate reductases (2000), Mol. Microbiol., 35, 1493-1505.
[Gamarro 1995] Gamarro, F.; Yu, P.L.; Zhao, J.; Edman, U.; Greene, P.J.; Santi, D. Trypanosoma brucei dihydrofolate reductase-thymidylate synthase: gene isolation and expression and characterization of the enzyme (1995), Mol. Biochem. Parasitol., 72, 11-22.
[Shaw 1999] Shaw, D.; Odom, J.D.; Dunlap, R.B. High expression and steady-state kinetic characterization of methionine site-directed mutants of Escherichia coli methionyl- and selenomethionyl-dihydrofolate reductase (1999), Biochim. Biophys. Acta, 1429, 401-410.
[Walker 2000] Walker, V.K.; Tyshenko, M.G.; Kuiper, M.J.; Dargar, R.V.; Yuhas, D.A.; Cruickshank, P.A.; Chaguturu, R. Tobacco budworm dihydrofolate reductase is a promising target for insecticide discovery (2000), Eur. J. Biochem., 267, 394-402.
[Wilquet 1998] Wilquet, V.; Gaspar, J.A.; van de Lande, M.; van de Casteele, M.; Legrain, C.; Meiering, E.M.; Glansdorff, N. Purification and characterization of recombinant Thermotoga maritima dihydrofolate reductase (1998), Eur. J. Biochem., 255, 628-637.
[Chitnumsub 2004] Chitnumsub, P.; Yuvaniyama, J.; Vanichtanankul, J.; Kamchonwongpaisan, S.; Walkinshaw, M.D.; Yuthavong, Y. Characterization, crystallization and preliminary X-ray analysis of bifunctional dihydrofolate reductase-thymidylate synthase from Plasmodium falciparum (2004), Acta Crystallogr. Sect. D, 60, 780-783.
[Schnell 2004] Schnell, J.R.; Dyson, H.J.; Wright, P.E. Structure, dynamics, and catalytic function of dihydrofolate reductase (2004), Annu. Rev. Biophys. Biomol. Struct., 33, 119-140.
[Maglia 2003] Maglia, G.; Javed, M.H.; Allemann, R.K. Hydride transfer during catalysis by dihydrofolate reductase from Thermotoga maritima (2003), Biochem. J., 374, 529-535.
[Zolli-Juran 2003] Zolli-Juran, M.; Cechetto, J.D.; Hartlen, R.; Daigle, D.M.; Brown, E.D. High throughput screening identifies novel inhibitors of Escherichia coli dihydrofolate reductase that are competitive with dihydrofolate (2003), Bioorg. Med. Chem. Lett., 13, 2493-2496.
[White 2004] White, E.L.; Ross, L.J.; Cunningham, A.; Escuyer, V. Cloning, expression, and characterization of Mycobacterium tuberculosis dihydrofolate reductase (2004), FEMS Microbiol. Lett., 232, 101-105.
[Xu 2003] Xu, Y.; Feller, G.; Gerday, C.; Glansdorff, N. Moritella cold-active dihydrofolate reductase: are there natural limits to optimization of catalytic efficiency at low temperature? (2003), J. Bacteriol., 185, 5519-5526.
[Giladi 2003] Giladi, M.; Altman-Price, N.; Levin, I.; Levy, L.; Mevarech, M. FolM, a new chromosomally encoded dihydrofolate reductase in Escherichia coli (2003), J. Bacteriol., 185, 7015-7018.
[Sekiguchi 2005] Sekiguchi, J.; Tharavichitkul, P.; Miyoshi-Akiyama, T.; Chupia, V.; Fujino, T.; Araake, M.; Irie, A.; Morita, K.; Kuratsuji, T.; Kirikae, T. Cloning and characterization of a novel trimethoprim-resistant dihydrofolate reductase from a nosocomial isolate of Staphylococcus aureus CM.S2 (IMCJ1454) (2005), Antimicrob. Agents Chemother., 49, 3948-3951.
[Kim 2005] Kim, H.S.; Damo, S.M.; Lee, S.Y.; Wemmer, D.; Klinman, J.P. Structure and hydride transfer mechanism of a moderate thermophilic dihydrofolate reductase from Bacillus stearothermophilus and comparison to its mesophilic and hyperthermophilic homologues (2005), Biochemistry, 44, 11428-11439.
[Navarro-Peran 2005] Navarro-Peran, E.; Cabezas-Herrera, J.; Hiner, A.N.; Sadunishvili, T.; Garcia-Canovas, F.; Rodriguez-Lopez, J.N. Kinetics of the inhibition of bovine liver dihydrofolate reductase by tea catechins: origin of slow-binding inhibition and pH studies (2005), Biochemistry, 44, 7512-7525.
[Affleck 2006] Affleck, J.G.; Al-Batayneh, K.M.; Neumann, K.; Cole, S.P.; Walker, V.K. Drosophila dihydrofolate reductase mutations confer antifolate resistance to mammalian cells (2006), Eur. J. Pharmacol., 529, 71-78.
[Redecke 2007] Redecke, L.; Brehm, M.A.; Bredehorst, R. Cloning and characterization of dihydrofolate reductase from a facultative alkaliphilic and halotolerant bacillus strain (2007), Extremophiles, 11, 75-83.
[Ohmae 2005] Ohmae, E.; Fukumizu, Y.; Iwakura, M.; Gekko, K. Effects of mutation at methionine-42 of Escherichia coli dihydrofolate reductase on stability and function: implication of hydrophobic interactions (2005), J. Biochem., 137, 643-652.
[Iwakura 2006] Iwakura, M.; Maki, K.; Takahashi, H.; Takenawa, T.; Yokota, A.; Katayanagi, K.; Kamiyama, T.; Gekko, K. Evolutional design of a hyperactive cysteine- and methionine-free mutant of Escherichia coli dihydrofolate reductase (2006), J. Biol. Chem., 281, 13234-13246.
[Cody 2005b] Cody, V.; Chisum, K.; Pope, C.; Queener, S.F. Purification and characterization of human-derived Pneumocystis jirovecii dihydrofolate reductase expressed in Sf21 insect cells and in Escherichia coli (2005), Protein Expr. Purif., 40, 417-423.
[Cody 2008a] Cody, V.; Pace, J.; Rosowsky, A. Structural analysis of a holoenzyme complex of mouse dihydrofolate reductase with NADPH and a ternary complex with the potent and selective inhibitor 2,4-diamino-6-(2-hydroxydibenz[b,f]azepin-5-yl)methylpteridine (2008), Acta Crystallogr. Sect. D, 64, 977-984.
[Krahn 2007] Krahn, J.M.; Jackson, M.R.; DeRose, E.F.; Howell, E.E.; London, R.E. Crystal structure of a type II dihydrofolate reductase catalytic ternary complex (2007), Biochemistry, 46, 14878-14888.
[Ohmae 2008] Ohmae, E.; Tatsuta, M.; Abe, F.; Kato, C.; Tanaka, N.; Kunugi, S.; Gekko, K. Effects of pressure on enzyme function of Escherichia coli dihydrofolate reductase (2008), Biochim. Biophys. Acta, 1784, 1115-1121.
[Navarro-Martinez 2007] Navarro-Martinez, M.D.; Cabezas-Herrera, J.; Garcia-Canovas, F.; Rodriguez-Lopez, J.N. Inhibition of Stenotrophomonas maltophilia dihydrofolate reductase by methotrexate: a single slow-binding process (2007), J. Enzyme Inhib. Med. Chem., 22, 377-382.
[Aboge 2008] Aboge, G.O.; Jia, H.; Terkawi, M.A.; Goo, Y.K.; Nishikawa, Y.; Sunaga, F.; Namikawa, K.; Tsuji, N.; Igarashi, I.; Suzuki, H.; Fujisaki, K.; Xuan, X. Cloning, expression and characterization of Babesia gibsoni dihydrofolate reductase-thymidylate synthase: inhibitory effect of antifolates on its catalytic activity and the parasite proliferation (2008), Antimicrob. Agents Chemother., 52, 4072-4080.
[Gangjee 2008c] Gangjee, A.; Qiu, Y.; Li, W.; Kisliuk, R.L. Potent dual thymidylate synthase and dihydrofolate reductase inhibitors: classical and nonclassical 2-amino-4-oxo-5-arylthio-substituted-6-methylthieno[2,3-d]pyrimidine antifolates (2008), J. Med. Chem., 51, 5789-5797.
[Oefner 2009] Oefner, C.; Parisi, S.; Schulz, H.; Lociuro, S.; Dale, G.E. Inhibitory properties and X-ray crystallographic study of the binding of AR-101, AR-102 and iclaprim in ternary complexes with NADPH and dihydrofolate reductase from Staphylococcus aureus (2009), Acta Crystallogr. Sect. D, 65, 751-757.
[Groff 2009] Groff, D.; Thielges, M.C.; Cellitti, S.; Schultz, P.G.; Romesberg, F.E. Efforts toward the direct experimental characterization of enzyme microenvironments: tyrosine100 in dihydrofolate reductase (2009), Angew. Chem. Int. Ed. Engl., 48, 3478-3481.
[Bourne 2009] Bourne, C.R.; Bunce, R.A.; Bourne, P.C.; Berlin, K.D.; Barrow, E.W.; Barrow, W.W. Crystal structure of Bacillus anthracis dihydrofolate reductase with the dihydrophthalazine-based trimethoprim derivative RAB1 provides a structural explanation of potency and selectivity (2009), Antimicrob. Agents Chemother., 53, 3065-3073.
[Cody 2009b] Cody, V.; Pace, J.; Makin, J.; Piraino, J.; Queener, S.F.; Rosowsky, A. Correlations of inhibitor kinetics for Pneumocystis jirovecii and human dihydrofolate reductase with structural data for human active site mutant enzyme complexes (dagger) (double dagger) (2009), Biochemistry, 48, 1702-1711.
[Gangjee 2009a] Gangjee, A.; Li, W.; Lin, L.; Zeng, Y.; Ihnat, M.; Warnke, L.A.; Green, D.W.; Cody, V.; Pace, J.; Queener, S.F. Design, synthesis, and X-ray crystal structures of 2,4-diaminofuro[2,3-d]pyrimidines as multireceptor tyrosine kinase and dihydrofolate reductase inhibitors (2009), Bioorg. Med. Chem., 17, 7324-7336.
[Liu 2009] Liu, J.; Bolstad, D.B.; Smith, A.E.; Priestley, N.D.; Wright, D.L.; Anderson, A.C. Probing the active site of Candida glabrata dihydrofolate reductase with high resolution crystal structures and the synthesis of new inhibitors (2009), Chem. Biol. Drug Des., 73, 62-74.
[Adane 2009] Adane, L.; Patel, D.S.; Bharatam, P.V. Shape- and chemical feature-based 3D-pharmacophore model generation and virtual screening: identification of potential leads for P. falciparum DHFR enzyme inhibition (2009), Chem. Biol. Drug Des., 75, 115-126.
[Adane 2008] Adane, L.; Bharatam, P.V. Modelling and informatics in the analysis of P. falciparum DHFR enzyme inhibitors (2008), Curr. Med. Chem., 15, 1552-1569.
[Banjanac 2009] Banjanac, M.; Tatic, I.; Ivezic, Z.; Tomic, S.; Dumic, J. Pyrimido-pyrimidines: A novel class of dihydrofolate reductase inhibitors (2009), Food Technol. Biotechnol., 47, 236-245.
[Gangjee 2008d] Gangjee, A.; Adair, O.O.; Pagley, M.; Queener, S.F. N9-substituted 2,4-diaminoquinazolines: synthesis and biological evaluation of lipophilic inhibitors of Pneumocystis carinii and Toxoplasma gondii dihydrofolate reductase (2008), J. Med. Chem., 51, 6195-6200.
[Beierlein 2008] Beierlein, J.M.; Frey, K.M.; Bolstad, D.B.; Pelphrey, P.M.; Joska, T.M.; Smith, A.E.; Priestley, N.D.; Wright, D.L.; Anderson, A.C. Synthetic and crystallographic studies of a new inhibitor series targeting Bacillus anthracis dihydrofolate reductase (2008), J. Med. Chem., 51, 7532-7540.
[Gangjee 2009b] Gangjee, A.; Li, W.; Kisliuk, R.L.; Cody, V.; Pace, J.; Piraino, J.; Makin, J. Design, synthesis, and X-ray crystal structure of classical and nonclassical 2-amino-4-oxo-5-substituted-6-ethylthieno[2,3-d]pyrimidines as dual thymidylate synthase and dihydrofolate reductase inhibitors and as potential antitumor agents (2009), J. Med. Chem., 52, 4892-4902.
[Frey 2009] Frey, K.M.; Liu, J.; Lombardo, M.N.; Bolstad, D.B.; Wright, D.L.; Anderson, A.C. Crystal structures of wild-type and mutant methicillin-resistant Staphylococcus aureus dihydrofolate reductase reveal an alternate conformation of NADPH that may be linked to trimethoprim resistance (2009), J. Mol. Biol., 387, 1298-1308.
[Bennett 2009] Bennett, B.C.; Wan, Q.; Ahmad, M.F.; Langan, P.; Dealwis, C.G. X-ray structure of the ternary MTX-NADPH complex of the anthrax dihydrofolate reductase: a pharmacophore for dual-site inhibitor design (2009), J. Struct. Biol., 166, 162-171.
[Kumar 2010] Kumar, M.; Vijayakrishnan, R.; Subba Rao, G. In silico structure-based design of a novel class of potent and selective small peptide inhibitor of Mycobacterium tuberculosis dihydrofolate reductase, a potential target for anti-TB drug discovery (2010), Mol. Divers., 14, 5955-60.
[Sanchez-del-Campo 2009] Sanchez-del-Campo, L.; Tarraga, A.; Montenegro, M.F.; Cabezas-Herrera, J.; Rodriguez-Lopez, J.N. Melanoma activation of 3-o-(3,4,5-trimethoxybenzoyl)-(-)-epicatechin to a potent irreversible inhibitor of dihydrofolate reductase (2009), Mol. Pharm., 6, 883-894.
[Heaslet 2009] Heaslet, H.; Harris, M.; Fahnoe, K.; Sarver, R.; Putz, H.; Chang, J.; Subramanyam, C.; Barreiro, G.; Miller, J. Structural comparison of chromosomal and exogenous dihydrofolate reductase from Staphylococcus aureus in complex with the potent inhibitor trimethoprim (2009), Proteins, 76, 706-717.
[Lee 2010] Lee, J.; Yennawar, N.H.; Gam, J.; Benkovic, S.J. Kinetic and structural characterization of dihydrofolate reductase from Streptococcus pneumoniae (2010), Biochemistry, 49, 195-206.
[Marques 2010] Marques, S.M.; Enyedy, E.A.; Supuran, C.T.; Krupenko, N.I.; Krupenko, S.A.; Santos, M.A. Pteridine-sulfonamide conjugates as dual inhibitors of carbonic anhydrases and dihydrofolate reductase with potential antitumor activity (2010), Bioorg. Med. Chem., 18, 5081-5089.
[Gangjee 2010] Gangjee, A.; Jain, H.D.; Phan, J.; Guo, X.; Queener, S.F.; Kisliuk, R.L. 2,4-Diamino-5-methyl-6-substituted arylthio-furo[2,3-d]pyrimidines as novel classical and nonclassical antifolates as potential dual thymidylate synthase and dihydrofolate reductase inhibitors (2010), Bioorg. Med. Chem., 18, 953-961.
[Batruch 2010] Batruch, I.; Javasky, E.; Brown, E.D.; Organ, M.G.; Johnson, P.E. Thermodynamic and NMR analysis of inhibitor binding to dihydrofolate reductase (2010), Bioorg. Med. Chem., 18, 8485-8492.
[Vanichtanankul 2011] Vanichtanankul, J.; Taweechai, S.; Yuvaniyama, J.; Vilaivan, T.; Chitnumsub, P.; Kamchonwongpaisan, S.; Yuthavong, Y. Trypanosomal dihydrofolate reductase reveals natural antifolate resistance (2011), ACS Chem. Biol., 6, 905-911.
[Yokota 2010] Yokota, A.; Takahashi, H.; Takenawa, T.; Arai, M. Probing the roles of conserved arginine-44 of Escherichia coli dihydrofolate reductase in its function and stability by systematic sequence perturbation analysis (2010), Biochem. Biophys. Res. Commun., 391, 1703-1707.
[Kamath 2010] Kamath, G.; Howell, E.; Agarwal, P. The tail wagging the dog: Insights into catalysis in R67 dihydrofolate reductase (2010), Biochemistry, 49, 9078-9088.
[Czekster 2011] Czekster, C.M.; Vandemeulebroucke, A.; Blanchard, J.S. Kinetic and chemical mechanism of the dihydrofolate reductase from Mycobacterium tuberculosis (2011), Biochemistry, 50, 367-375.
[Liu 2013] Liu, C.T.; Wang, L.; Goodey, N.M.; Hanoian, P.; Benkovic, S.J. Temporally overlapped but uncoupled motions in dihydrofolate reductase catalysis (2013), Biochemistry, 52, 5332-5334.
[Horiuchi 2010] Horiuchi, Y.; Ohmae, E.; Tate, S.; Gekko, K. Coupling effects of distal loops on structural stability and enzymatic activity of Escherichia coli dihydrofolate reductase revealed by deletion mutants (2010), Biochim. Biophys. Acta, 1804, 846-855.
[Paulsen 2013] Paulsen, J.L.; Viswanathan, K.; Wright, D.L.; Anderson, A.C. Structural analysis of the active sites of dihydrofolate reductase from two species of Candida uncovers ligand-induced conformational changes shared among species (2013), Bioorg. Med. Chem. Lett., 23, 1279-1284.
[Evans 2010] Evans, R.M.; Behiry, E.M.; Tey, L.H.; Guo, J.; Loveridge, E.J.; Allemann, R.K. Catalysis by dihydrofolate reductase from the psychropiezophile Moritella profunda (2010), ChemBioChem, 11, 2010-2017.
[Stojkovic 2012] Stojkovic, V.; Perissinotti, L.L.; Willmer, D.; Benkovic, S.J.; Kohen, A. Effects of the donor-acceptor distance and dynamics on hydride tunneling in the dihydrofolate reductase catalyzed reaction (2012), J. Am. Chem. Soc., 134, 1738-1745.
[Beierlein 2010] Beierlein, J.M.; Karri, N.G.; Anderson, A.C. Targeted mutations of Bacillus anthracis dihydrofolate reductase condense complex structure-activity relationships (2010), J. Med. Chem., 53, 7327-7336.
[Wang 2012] Wang, W.; Gao, J.; Wang, J.; Liu, C.; Meng, Y. Cloning, expression and enzymatic properties analysis of dihydrofolate reductase gene from the silkworm, Bombyx mori (2012), Mol. Biol. Rep., 39, 10285-10291.
[Oyeyemi 2010] Oyeyemi, O.A.; Sours, K.M.; Lee, T.; Resing, K.A.; Ahn, N.G.; Klinman, J.P. Temperature dependence of protein motions in a thermophilic dihydrofolate reductase and its relationship to catalytic efficiency (2010), Proc. Natl. Acad. Sci. USA, 107, 10074-10079.
[Wright 2002] Wright, D.B.; Banks, D.D.; Lohman, J.R.; Hilsenbeck, J.L.; Gloss, L.M. The effect of salts on the activity and stability of Escherichia coli and Haloferax volcanii dihydrofolate reductases (2002), J. Mol. Biol., 323, 327-344.
[Miyashita 2015] Miyashita, Y.; Ohmae, E.; Nakasone, K.; Katayanagi, K. Effects of salt on the structure, stability, and function of a halophilic dihydrofolate reductase from a hyperhalophilic archaeon, Haloarcula japonica strain TR-1 (2015), Extremophiles, 19, 479-493.
[Cody 2015] Cody, V.; Pace, J.; Namjoshi, O.; Gangjee, A. Structure-activity correlations for three pyrido[2,3-d]pyrimidine antifolates binding to human and Pneumocystis carinii dihydrofolate reductase (2015), Acta Crystallogr. Sect. F, 71, 799-803 .
[Serrao 2017] Serrao, V.; Romanello, L.; Cassago, A.; de Souza, J.; Cheleski, J.; DeMarco, R.; Brandao-Neto, J.; Pereira, H. Structure and kinetics assays of recombinant Schistosoma mansoni dihydrofolate reductase (2017), Acta Trop., 170, 190-196 .
[Cody 2013] Cody, V.; Pace, J.; Queener, S.; Adair, O.; Gangjee, A. Kinetic and structural analysis for potent antifolate inhibition of Pneumocystis jirovecii, Pneumocystis carinii, and human dihydrofolate reductases and their active-site variants (2013), Antimicrob. Agents Chemother., 57, 2669-2677 .
[Lamb 2014] Lamb, K.M.; Lombardo, M.N.; Alverson, J.; Priestley, N.D.; Wright, D.L.; Anderson, A.C. Crystal structures of Klebsiella pneumoniae dihydrofolate reductase bound to propargyl-linked antifolates reveal features for potency and selectivity (2014), Antimicrob. Agents Chemother., 58, 7484-7491 .
[Sharma 2013] Sharma, H.; Landau, M.; Vargo, M.; Spasov, K.; Anderson, K. First three-dimensional structure of Toxoplasma gondii thymidylate synthase-dihydrofolate reductase Insights for catalysis, interdomain interactions, and substrate channeling (2013), Biochemistry, 52, 7305-7317 .
[Bourne 2014] Bourne, C.; Wakeham, N.; Webb, N.; Nammalwar, B.; Bunce, R.; Berlin, K.; Barrow, W. The structure and competitive substrate inhibition of dihydrofolate reductase from Enterococcus faecalis reveal restrictions to cofactor docking (2014), Biochemistry, 53, 1228-1238 .
[Osorio 2013] Osorio, E.; Aguilera, C.; Naranjo, N.; Mari­n, M.; Muskus, C. Biochemical characterization of the bifunctional enzyme dihydrofolate reductase-thymidylate synthase from Leishmania (Viannia) and its evaluation as a drug target (2013), Biomedica, 33, 393-401 .
[Kumar 2014] Kumar, V.P.; Cisneros, J.A.; Frey, K.M.; Castellanos-Gonzalez, A.; Wang, Y.; Gangjee, A.; White, A.C.; Jorgensen, W.L.; Anderson, K.S. Structural studies provide clues for analog design of specific inhibitors of Cryptosporidium hominis thymidylate synthase-dihydrofolate reductase (2014), Bioorg. Med. Chem. Lett., 24, 4158-4161 .
[Srinivasan 2015a] Srinivasan, B.; Tonddast-Navaei, S.; Skolnick, J. Ligand binding studies, preliminary structure-activity relationship and detailed mechanistic characterization of 1-phenyl-6,6-dimethyl-1,3,5-triazine-2,4-diamine derivatives as inhibitors of Escherichia coli dihydrofolate reductase (2015), Eur. J. Med. Chem., 103, 600-614 .
[Srinivasan 2015b] Srinivasan, B.; Skolnick, J. Insights into the slow-onset tight-binding inhibition of Escherichia coli dihydrofolate reductase detailed mechanistic characterization of pyrrolo [3,2-f] quinazoline-1,3-diamine and its derivatives as novel tight-binding inhibitors (2015), FEBS J., 282, 1922-1938 .
[Hughes 2015] Hughes, L.; Carton, R.; Minguzzi, S.; McEntee, G.; Deinum, E.E.; OConnell, M.J.; Parle-McDermott, A. An active second dihydrofolate reductase enzyme is not a feature of rat and mouse, but they do have activity in their mitochondria (2015), FEBS Lett., 589, 1855-1862 .
[Gibson 2016] Gibson, M.W.; Dewar, S.; Ong, H.B.; Sienkiewicz, N.; Fairlamb, A.H. Trypanosoma brucei DHFR-TS revisited characterisation of a bifunctional and highly unstable recombinant dihydrofolate reductase-thymidylate synthase (2016), PLoS Negl. Trop. Dis., 10, e0004714 .
[Lim 2014] Lim, S.I.; Mizuta, Y.; Takasu, A.; Kim, Y.H.; Kwon, I. Site-specific bioconjugation of a murine dihydrofolate reductase enzyme by copper(I)-catalyzed azide-alkyne cycloaddition with retained activity (2014), PLoS ONE, 9, e98403 .
[Liu 2014] Liu, C.T.; Francis, K.; Layfield, J.P.; Huang, X.; Hammes-Schiffer, S.; Kohen, A.; Benkovic, S.J. Escherichia coli dihydrofolate reductase catalyzed proton and hydride transfers temporal order and the roles of Asp27 and Tyr100 (2014), Proc. Natl. Acad. Sci. USA, 111, 18231-18236 .
[Perez-Abraham 2016] Perez-Abraham, R.; Sanchez, K.; Alfonso, M.; Gubler, U.; Siekierka, J.; Goodey, N. Expression, purification and enzymatic characterization of Brugia malayi dihydrofolate reductase (2016), Protein Expr. Purif., 128, 81-85 .
[Wang 2016] Wang, N.; McCammon, J.A. Substrate channeling between the human dihydrofolate reductase and thymidylate synthase (2016), Protein Sci., 25, 79-86 .
[Loveridge 2009] Loveridge, E.; Rodriguez, R.; Swanwick, R.; Allemann, R. Effect of dimerization on the stability and catalytic activity of dihydrofolate reductase from the hyperthermophile Thermotoga maritima (2009), Biochemistry, 48, 5922-5933 .
[Miyashita 2017] Miyashita, Y.; Ohmae, E.; Ikura, T.; Nakasone, K.; Katayanagi, K. Halophilic mechanism of the enzymatic function of a moderately halophilic dihydrofolate reductase from Haloarcula japonica strain TR-1 (2017), Extremophiles, 21, 591-602 .
[Oyen 2017] Oyen, D.; Fenwick, R.B.; Aoto, P.C.; Stanfield, R.L.; Wilson, I.A.; Dyson, H.J.; Wright, P.E. Defining the structural basis for allosteric product release from E. coli dihydrofolate reductase using NMR relaxation dispersion (2017), J. Am. Chem. Soc., 139, 11233-11240 .
[Labine 2020] Labine, M.; DePledge, L.; Feirer, N.; Greenwich, J.; Fuqua, C.; Allen, K. Enzymatic and mutational analysis of the PruA pteridine reductase required for pterin-dependent control of biofilm formation in Agrobacterium tumefaciens (2020), J. Bacteriol., 202, e00098-20 .
[Kimuda 2019] Kimuda, M.P.; Laming, D.; Hoppe, H.C.; Tastan Bishop, Oe. Identification of novel potential inhibitors of pteridine reductase 1 in Trypanosoma brucei via computational structure-based approaches and in vitro inhibition assays (2019), Molecules, 24, 142 .
[Tassone 2021] Tassone, G.; Landi, G.; Linciano, P.; Francesconi, V.; Tonelli, M.; Tagliazucchi, L.; Costi, M.P.; Mangani, S.; Pozzi, C. Evidence of pyrimethamine and cycloguanil analogues as dual inhibitors of Trypanosoma brucei pteridine reductase and dihydrofolate reductase (2021), Pharmaceuticals, 14, 636 .